Organism: Homo sapiens

Regulation collected from pathway and interaction resources:
- PRKCD (Protein kinase C delta type) activates [this gene product] [PhosphoSite, REACH, SIGNOR, Sparser, iPTMnet; PMID 17303575, 17698617, 24252908, 25228885, 28223543]
- Signalling regulators without a cited paper, each inhibits [this gene product]: BCL2 [Cui2007, Wang]; GAB2, GRB2, IL2, IL2RA, IL2RB, IL2RG, JAK1, JAK3, LCK, PIK3CA, PIK3R1, PTPN11, SHC1, SHC2, SHC3, SOS1 [Wang]
- Signalling regulators without a cited paper, each activates [this gene product]: BIRC3, CRADD, FAS, FASLG, MADD, NSMAF, RIPK1, TNF, TNFRSF10B, TNFRSF1A, TNFSF10, TRADD, TRAF2 [Wang]; FADD, SMPD2 [Cui2007, Wang]
- SP1 (Transcription factor Sp1) induces transcription of [this gene product] [DoRothEA-A, GEREDB, HTRI, HTRIdb, JASPAR, TRRUST, DoRothEA confidence A; PMID 10224156]
- TFAP2A (Transcription factor AP-2-alpha) induces transcription of [this gene product] [DoRothEA-A, HTRI, HTRIdb, RegNetwork, TRED, DoRothEA confidence A; PMID 10224156]
- Phosphorylation at Ser510 by PRKCD [PhosphoSite, REACH, SIGNOR, Sparser; PMID 17303575, 24252908, 25228885, 28223543]
- Binding partners, no direction known: ASAH1 [Cui2007, HPRD, Wang; PMID 12815059]

Intercellular roles and location: extracellular, intracellular, receptor, secreted, transmembrane, transmembrane predicted

Target: SMPD1
Identifier: P17405
Protein name: Sphingomyelin phosphodiesterase